EEF1D: innate immunity interactions
Curated in InnateDB. Organism: Homo sapiens.

ADRB2 interacts with EEF1D (physical association). coimmunoprecipitation, epithelial cell, embryonic kidney cell line, PMID 23798571; affinity chromatography technology, PMID 23798571
Complex of 10 interactors (physical association). anti tag coimmunoprecipitation, epithelial cell, cervical cancer cell line, PMID 18671972
RNF2 interacts with EEF1D (physical association). anti bait coimmunoprecipitation, epithelial cell, prostate gland, PMID 24457600; affinity chromatography technology, PMID 24457600